MNXR171794: reaction in the MetaNetX namespace

Reaction: AH2 + choline sulfate = A + (S)-3-{[2-(1,1-dimethylallyl)-indol-3-yl]methyl}-6,7,8,8a-tetrahydropyrrolo[1,2-a]pyrazin-1-one
Not balanced or not checked.
Compounds:
- AH2 (MNXM1105763; chebi:17499), H4*, charge 0, SMILES [H][*]([H])([H])[H]
- choline sulfate (MNXM1364530; chebi:16822), C5H13NO4S, charge 0, SMILES C[N+](C)(C)CCOS(=O)(=O)[O-]
- A (MNXM35; chebi:13193), H4*, charge 0, SMILES [H][*]([H])([H])[H]
- (S)-3-{[2-(1,1-dimethylallyl)-indol-3-yl]methyl}-6,7,8,8a-tetrahydropyrrolo[1,2-a]pyrazin-1-one (MNXM748058; chebi:145655), C21H25N3O, charge 0, SMILES C=CC(C)(C)C1=C(CC2=CN3CCC[C@H]3C(=O)N2)C2=C(C=CC=C2)N1

The same reaction in each source database:
- Rhea 62292: (S)-3-{[2-(1,1-dimethylallyl)-indol-3-yl]methyl}-6,7,8,8a-tetrahydropyrrolo[1,2-a]pyrazin-1-one + A + H(+) = 1-hydroxy-3-{[2-(1,1-dimethylallyl)-indol-3-yl]methyl}-6H,7H,8H-5lambda(5)-pyrrolo[1,2-a]pyrazine + AH2
